# RbkR regulon

Organism: Sulfolobus islandicus Y.N.15.51
Source: RegPrecise 3
Regulator type: Transcription factor
Size: 6 genes in 2 operons
Method: comparative genomics reconstruction; positions are relative to the first gene's start codon

Regulated operons:
Operon ribT
  Site: CTTGGTATATACTAAT at -59 (score 5.2)
  ribT (YN1551_0996): Predicted riboflavin transporter ribT
Operon ribB-ribE-ribH-arfA-pyrD
  Site: ATGAGTAAATACTTTT at -46 (score 5.1)
  ribB (YN1551_1109): 3,4-dihydroxy-2-butanone 4-phosphate synthase
  ribE (YN1551_1108): Riboflavin synthase archaeal (EC 2.5.1.9)
  ribH (YN1551_1107): 6,7-dimethyl-8-ribityllumazine synthase (EC 2.5.1.9)
  arfA (YN1551_1106): GTP cyclohydrolase III (EC 3.5.4.29)
  pyrD (YN1551_1105): Pyrimidine deaminase archaeal predicted (EC 3.5.4.26)

Biological process: Riboflavin biosynthesis
Effector: Flavin mononucleotide
Regulator family: [Other]
Regulator locus tag: YN1551_1592
Regulog: RbkR - Sulfolobales
